Kinetic measurements of one enzymatic reaction
Also curated for: Daucus carota EC 6 Ligases (PMID 8424647).

Reaction: NADPH + Acetyl-CoA + 4 Malonyl-CoA <-> NADP+ + 5 Coenzyme A + 4 CO2 + 6-Hydroxymellein (SABIO-RK)
MetaNetX Reaction: MNXR151322
MetaCyc Reaction: RXN-7405